Organism: Saccharomyces cerevisiae S288C
Source: Gene Ontology annotations (SGD)

Activated targets (1):
- IFH1 (S000004213), Ifh1p: target of transcription regulator activator activity, genetic interaction, during or as part of ribosome biogenesis, PMID 40315826; target of transcription regulator activator activity, mutant phenotype, during or as part of ribosome biogenesis, PMID 40315826

Protein: STM1
Regulator gene: S000004140, Stm1p
